One subsystem of Moore2023 - Gloeocapsopsis dulcis model  (BioModels MODEL2303050001), a genome-scale metabolic model of Gloeocapsopsis dulcis: 2 reactions.
The model assigns no subsystems; reactions are grouped by the KEGG pathway of their KEGG reaction, so a group may be only a fragment of its pathway.

1. 4-hydroxybenzaldehyde:NAD+ oxidoreductase, EC 1.2.1.64, 1.2.1.28
   H2O + p-Hydroxybenzaldehyde + NAD => 4-Hydroxybenzoate + NADH + 2 H+  (cytosol)

2. 4-Nitrophenyl phosphate phosphohydrolase, EC 3.1.3.1, 3.1.3.41, 3.1.3.2
   H2O + 4-Nitrophenyl phosphate => Phosphate + PNP  (cytosol)

Subsystem: Aminobenzoate degradation